Cep83 (MGI:MGI:1924298)
GO-CAM causal activity model. Organism: Mus musculus.

Annotated activities:
- Cep83 acts causally upstream of or within establishment of centrosome localization [mutant phenotype: PMID 23348840]
- Cep83 acts causally upstream of or within protein localization to centrosome [sequence orthology: GO_REF:0000008]
- Cep83 acts causally upstream of or within cilium assembly [sequence orthology: PMID 23530209]
Other statements:
- Cep83 (located in Golgi apparatus) [sequence orthology: GO_REF:0000008]
- Cep83 (located in centriole) [sequence orthology: GO_REF:0000008]
- Cep83 (part of ciliary transition fiber) [sequence orthology: GO_REF:0000008]